Target: DDX60L
Organism: Homo sapiens
Identifier: Q5H9U9
Protein name: Probable ATP-dependent RNA helicase DDX60-like

Regulation collected from pathway and interaction resources:
1. AR (Androgen receptor) regulates transcription of DDX60L [HTRIdb; PMID 20610535]
2. FOXP3 (Forkhead box protein P3) regulates transcription of DDX60L [HTRIdb; PMID 20554955]
3. NR1I2 (Nuclear receptor subfamily 1 group I member 2) induces transcription of DDX60L [HTRI, HTRIdb, DoRothEA confidence D; PMID 19129222]

Intercellular roles and location: intracellular